MNXR109936: beta-galactoside alpha-(2,6)-sialyltransferase

Reaction: CMP (MNXM1103302) + G00251 (MNXM9316) = G00837 (MNXM13337) + CMP-N-acetylneuraminate (MNXM728327)
Not balanced or not checked.
EC numbers: 2.4.3.1 (beta-galactoside alpha-(2,6)-sialyltransferase)

The same reaction in each source database:
- KEGG R05906: CMP-N-acetylneuraminate + G00837 <=> CMP + G00251
